protopanaxadiol-type ginsenoside-3-O-glucoside 2''-O-glucosyltransferase
Rhea reaction RHEA:58004

Enzyme classification: EC 2.4.1.365, protopanaxadiol-type ginsenoside-3-O-glucoside 2''-O-glucosyltransferase
Equation: (20S)-ginsenoside F2 + UDP-alpha-D-glucose = (20S)-ginsenoside Rd + UDP + H(+)
Left side:
- (20S)-ginsenoside F2 [ginsenoside F2]: CHEBI:77145; formula C42H72O13, charge 0; SMILES CC(C)=CCC[C@](C)(O[C@@H]1O[C@H](CO)[C@@H](O)[C@H](O)[C@H]1O)[C@H]1CC[C@]2(C)[C@@H]1[C@H](O)C[C@@H]1[C@@]3(C)CC[C@H](O[C@@H]4O[C@H](CO)[C@@H](O)[C@H](O)[C@H]4O)C(C)(C)[C@@H]3CC[C@]12C
- UDP-alpha-D-glucose [UDP-α-D-glucose(2−)]: CHEBI:58885; formula C15H22N2O17P2, charge -2; SMILES O=c1ccn([C@@H]2O[C@H](COP(=O)([O-])OP(=O)([O-])O[C@H]3O[C@H](CO)[C@@H](O)[C@H](O)[C@H]3O)[C@@H](O)[C@H]2O)c(=O)[nH]1
Right side:
- (20S)-ginsenoside Rd [ginsenoside Rd]: CHEBI:67988; formula C48H82O18, charge 0; SMILES CC(C)=CCC[C@](C)(O[C@@H]1O[C@H](CO)[C@@H](O)[C@H](O)[C@H]1O)[C@H]1CC[C@]2(C)[C@@H]1[C@H](O)C[C@@H]1[C@@]3(C)CC[C@H](O[C@@H]4O[C@H](CO)[C@@H](O)[C@H](O)[C@H]4O[C@@H]4O[C@H](CO)[C@@H](O)[C@H](O)[C@H]4O)C(C)(C)[C@@H]3CC[C@]12C
- UDP [UDP(3−)]: CHEBI:58223; formula C9H11N2O12P2, charge -3; SMILES O=c1ccn([C@@H]2O[C@H](COP(=O)([O-])OP(=O)([O-])[O-])[C@@H](O)[C@H]2O)c(=O)[nH]1
- H(+) [hydron]: CHEBI:15378; formula H, charge 1; SMILES [H+]
Reaction SMILES (left to right): [H][C@]12C[C@@H](O)[C@]3([H])[C@@]([H])([C@](C)(CCC=C(C)C)O[C@@H]4O[C@H](CO)[C@@H](O)[C@H](O)[C@H]4O)CC[C@@]3(C)[C@]1(C)CC[C@@]1([H])C(C)(C)[C@@H](O[C@@H]3O[C@H](CO)[C@@H](O)[C@H](O)[C@H]3O)CC[C@]21C.O=C1C=CN([C@@H]2O[C@H](COP(=O)([O-])OP(=O)([O-])O[C@H]3O[C@H](CO)[C@@H](O)[C@H](O)[C@H]3O)[C@@H](O)[C@H]2O)C(=O)N1>>[H][C@]12C[C@@H](O)[C@]3([H])[C@@]([H])([C@](C)(CCC=C(C)C)O[C@@H]4O[C@H](CO)[C@@H](O)[C@H](O)[C@H]4O)CC[C@@]3(C)[C@]1(C)CC[C@@]1([H])C(C)(C)[C@@H](O[C@@H]3O[C@H](CO)[C@@H](O)[C@H](O)[C@H]3O[C@@H]3O[C@H](CO)[C@@H](O)[C@H](O)[C@H]3O)CC[C@]21C.O=C1C=CN([C@@H]2O[C@H](COP(=O)([O-])OP(=O)([O-])[O-])[C@@H](O)[C@H]2O)C(=O)N1.[H+]
Status: approved, chemically balanced.
Cross-references: MetaCyc RXN-19695

Enzymes curated in Swiss-Prot (1 proteins, 1 organisms):
- Panax ginseng (Korean ginseng): UGT29, UDP-glucosyltransferase 29 (A0A0A6ZFY4; physiological direction left-to-right; experimental; PMID:25320211)

Literature: PMID:25320211
